ATP6V0B: innate immunity interactions
Curated in InnateDB. Organism: Homo sapiens.

- SNTA1 physically interacts with ATP6V0B (physical interaction). peptide array, PMID 15123239; unspecified method, PMID 15123239